Category: Gamma type-C retroviral envelope protein
Organism: Homo sapiens
Source: UniProt family, family

Members (12):
1. ERV3-1, ERVFC1, ERVFC1-1, ERVFRD-1, ERVMER34-1, ERVPABLB-1, ERVS71-1, ERVV-1, ERVV-2, ERVW-1, Q9N2J8, Q9N2K0